Organism: Mus musculus
Source: CORUM 5.0

Subunits:
Hoxb8
Pbx3

Complex: Hoxb8-Pbx3 complex